4-hydroxy-2-nonenoic acid
Mus musculus, Comparative Toxicogenomics Database, MeSH C091766

Interactions in context:
- [CYP2C29 protein results in increased oxidation of 4-hydroxy-2-nonenal] which results in increased chemical synthesis of 4-hydroxy-2-nonenoic acid (PMID 21766881)
